staphyloxanthin biosynthesis

Organisms with evidence: Panax ginseng, Arabidopsis thaliana, Botryococcus braunii BOT22, Rhodopseudomonas palustris BisB5, Saccharomyces cerevisiae, Homo sapiens, Staphylococcus aureus, Methylomonas sp. 16a, Staphylococcus aureus subsp. aureus NCTC 8325
Source: MetaCyc
The source copy stores no step order; order and directions below are inferred from shared metabolites.

Identifier: PWY-5875
Pathway class: C30 Carotenoid Biosynthesis; Triterpenoid Biosynthesis
Expected taxonomic range: Bacillota

Reaction steps:
1. 2 (2E,6E)-farnesyl diphosphate => presqualene diphosphate + diphosphate (EC 2.5.1.103; RXN-12263)
   enzyme: farnesyl-diphosphate:farnesyl-diphosphate farnesyltransferase [Panax ginseng], encoded by PSS (O48666)
   enzyme: farnesyl-diphosphate:farnesyl-diphosphate farnesyltransferase [Arabidopsis thaliana], encoded by SQS2 (At4g34650), SQS1 (At4g34640); located in endoplasmic reticulum
   enzyme: squalene synthase [Botryococcus braunii], encoded by SS (Q9SDW9)
   enzyme: presqualene diphosphate synthase [Rhodopseudomonas palustris BisB5], encoded by hpnD (Q133E1)
   enzyme: farnesyl-diphosphate:farnesyl-diphosphate farnesyltransferase [Saccharomyces cerevisiae], encoded by ERG9 (YHR190W)
   enzyme: presqualene diphosphate synthase [Botryococcus braunii], encoded by SSL-1 (G0Y286)
   enzyme: farnesyl-diphosphate:farnesyl-diphosphate farnesyltransferase [Homo sapiens], encoded by FDFT1 (P37268); inhibited by zaragozic acid C (competitive); located in endoplasmic reticulum
2. presqualene diphosphate => 15-cis-4,4'-diapophytoene + diphosphate (RXN-9301)
   enzyme: 4,4'-diapophytoene synthase [Staphylococcus aureus], encoded by crtM (NWMN_2462)
3. 15-cis-4,4'-diapophytoene + FAD + H+ => all-trans-4,4'-diapophytofluene + FADH2 (RXN-9303)
   enzyme: 4,4'-diapophytoene desaturase [Methylomonas sp. 16a], encoded by crtN (Q4VKV1)
   enzyme: dehydrosqualene desaturase [Staphylococcus aureus], encoded by crtN (NWMN_2461); cofactors: FAD; inhibited by diphenylamine
4. all-trans-4,4'-diapophytofluene + FAD + H+ => all-trans-4,4'-diapo-ζ-carotene + FADH2 (RXN-9304)
   enzyme: 4,4'-diapophytofluene desaturase [Staphylococcus aureus], encoded by crtN (NWMN_2461); cofactors: FAD; inhibited by diphenylamine
   enzyme: 4,4'-diapophytofluene desaturase [Methylomonas sp. 16a], encoded by crtN (Q4VKV1)
5. all-trans-4,4'-diapo-ζ-carotene + FAD + H+ => all-trans-4,4'-diaponeurosporene + FADH2 (EC 1.3.8; RXN-9305)
   enzyme: 4,4'-diapo-ζ-carotene desaturase [Staphylococcus aureus], encoded by crtN (NWMN_2461); cofactors: FAD; inhibited by diphenylamine
   enzyme: 4,4'-diapo-ζ-carotene desaturase [Methylomonas sp. 16a], encoded by crtN (Q4VKV1)
6. all-trans-4,4'-diaponeurosporene + 2 oxygen + 2 reduced unknown electron carrier => 4,4'-diaponeurosporenal + 3 H2O + 2 oxidized unknown electron carrier (EC 1.14.99.M5; RXN-9306)
   enzyme: diaponeurosporene ketolase [Staphylococcus aureus subsp. aureus NCTC 8325], encoded by crtP (SAOUHSC_02881)
   enzyme: diaponeurosporene ketolase [Staphylococcus aureus], encoded by crtP (NWMN_2464)
7. 4,4'-diaponeurosporenal + H2O + NAD+ => 4,4'-diaponeurosporenoate + NADH + 2 H+ (EC 1.2.1.M7; RXN-9307)
   enzyme: 4,4'-diaponeurosporenal dehydrogenase, encoded by aldH (A0A0H3KDU5)
8. 4,4'-diaponeurosporenoate + a nucleoside diphosphate-glucose => glucosyl-4,4'-diaponeurosporenoate + a nucleoside diphosphate (EC 2.4.1.M33; RXN-9308)
   enzyme: 4,4'-diaponeurosporenoate glycosyltransferase [Staphylococcus aureus], encoded by crtQ (NWMN_2463)
9. glucosyl-4,4'-diaponeurosporenoate + 12-methyltetradecanoyl-coA => staphyloxanthin + coenzyme A (EC 2.3.1.M49; RXN-9309)
   enzyme: glycosyl-4,4'-diaponeurosporenoate acyltransferase, gene not recorded
   enzyme: glycosyl-4,4'-diaponeurosporenoate acyltransferase [Staphylococcus aureus], encoded by crtO

Genes (14): PSS, SQS2, SS, hpnD, ERG9, SSL-1, FDFT1, SQS1, crtM, crtN, crtP, aldH, crtQ, crtO
